CmbR regulon
Streptococcus dysgalactiae subsp. equisimilis GGS_124, RegPrecise 3

Biological process: Cysteine metabolism
Effector: O-acetyl-L-serine
Regulator family: LysR
Regulator locus tag: SDEG_1187
Regulog: CmbR - Streptococcaceae
Regulator type: Transcription factor
Regulation mode: repressor (activator)
Size: 6 genes in 3 operons
Method: comparative genomics reconstruction; positions are relative to the first gene's start codon

Regulated operons:
- dfpB-dfpA-panT. Site: ATGATAAAATATGGCTATGAA at -10 (score 4.4). Genes: dfpB (SDEG_1040): Phosphopantothenoylcysteine synthetase (EC 6.3.2.5); dfpA (SDEG_1041): Phosphopantothenoylcysteine decarboxylase (EC 4.1.1.36); panT (SDEG_1042): Core component PanP of predicted pantothenate ECF transporter.
- tcyB-tcyC. Site: GTGATAAGTTTTGCTTATTGC at -99 (score 5.3). Genes: tcyB (SDEG_1719): Cystine ABC transporter, permease protein; tcyC (SDEG_1718): Cystine ABC transporter, ATP-binding protein.
- gshT. Site: TTGATAGGAATTAATTATTAG at -75 (score 5). Genes: gshT (SDEG_0381): Predicted glutathione ABC transporter, substrate-binding protein.
